Compound: Flutamide
KEGG compound C07653

Properties:
  Formula: C11H11F3N2O3
  Exact mass: 276.0722
  Mol weight: 276.21

Pathways:
  Pathways in cancer (map05200)
  Prostate cancer (map05215)

Networks:
  Nuclear receptor signaling (cancer) (nt06227)
  Prostate cancer (nt06272)

Comment:
  Same as: D00586

Cross-references:
  CAS: 13311-84-7
  PubChem: 9855
  NIKKAJI: J8.099C
